acridone alkaloid biosynthesis

4 reactions in ModelSEED biochemistry, ordered through shared intermediates.

1. Chorismate pyruvate-lyase (amino-accepting) (rxn00727): L-Glutamine + Chorismate => Pyruvate + L-Glutamate + H+ + Anthranilate. EC 4.1.3.27
2. S-Adenosyl-L-methionine:anthranilate N-methyltransferase (rxn00725): S-Adenosyl-L-methionine + Anthranilate <=> S-Adenosyl-homocysteine + H+ + N-Methylanthranilate. EC 2.1.1.111
3. N-Methylanthranilate:CoA ligase (AMP-forming) (rxn05125): ATP + CoA + N-Methylanthranilate <=> PPi + AMP + N-Methylanthraniloyl-CoA. EC 6.2.1.-, 6.2.1.32; dG'0 -2.8 +/- 0.4 kcal/mol (eQuilibrator)
4. acridone synthase (rxn17463): 3 Malonyl-CoA + N-Methylanthraniloyl-CoA <=> 4 CoA + 3 CO2 + 1,3-Dihydroxy-N-methylacridone. EC 2.3.1.159

Classes: Alkaloid Biosynthesis; Nitrogen-Containing Secondary Compound Biosynthesis; Secondary Metabolite Biosynthesis